Organism: Homo sapiens

Complexes listed under this subunit:
1. [this subunit] x2 [PDB; PDB:9fbi, PDB:3u87, PDB:5y9m, PDB:5m56, PDB:5ooi, PDB:6qy8, PDB:6l20, PDB:7xyh]
2. Casein kinase II (beta-dimer, alpha'-dimer): [this subunit] x2, CSNK2B x2 [CORUM, Compleat, ComplexPortal; PMID 12396231, 7768894, 11574463, 14755292]

Subunit: CSNK2A2